Possible Homo sapiens genes, matched automatically to the figure's text: RPL28, RPL18, PPAN, RPL27, USP3, RPL4, RPL35, SRP72, RPL30, PTEN, LITAF, EIF3M, RPL8, RBM19, NOP2, ALDH2, PDK1, FBL, GRWD1, RACK1, HIGD2A, FTSJ3, SPTBN5

Caption: An integrated gene interaction network built for genes related to wing dimorphism. a The modular view of the integrated gene interaction network constructed by integrating heterogeneous data together, including protein-protein interactions, co-expression gene pairs, gene pairs with GO semantic similarity and FOXO-target gene pairs. The enrichment analysis of genes in each module were conducted based on GO terms in the biological process category and KEGG pathways. The representatively enriched GO/KEGG terms of each module were shown on the right (P-value < 0.0001 by hypergeometric test). b The interaction network consisting of the key components of the IIS-PI3K-Akt-FOXO signaling pathway and the 45 IWDRGs. The node colors denote the functional categories of the genes. The bigger nodes in blue represent the components of the IIS-PI3K-Akt signaling pathway, the bigger nodes in other colors denote the IWDRGs for experimental verification. The black solid lines represent gene pairs of protein-protein interaction, co-expression or GO semantic similarity, and the blue dash lines indicate FOXO-target gene pairs
Paper: Identification of genes underlying phenotypic plasticity of wing size via insulin signaling pathway by network-based analysis in Sogatella furcifera. Xinlei Gao, et al. BMC Genomics. 2019;20:396. PMC6528338, F5
Pathway figure: An integrated gene interaction network built for genes related to wing dimorphism
